Inorganic Ion Transport and Metabolism in an organism that the file does not name
Subsystem of OptFlux repository model iCyc792, a genome-scale metabolic model of an organism that the file does not name. It holds 1 reaction.
The model file names no subsystems; reactions are grouped by the subsystem or pathway that their identifiers have in BiGG, VMH, KEGG or MetaCyc, so a group may be only a fragment of its pathway.

- O2 [periplasm] ⇌ O2 [cytosol]. O2 transport via diffusion, no gene assigned.